Organism: Saccharomyces cerevisiae S288C
EC: 1.6.5.5
General function: Involved in zinc ion binding
Specific function: NADPH + 2 quinone = NADP(+) + 2 semiquinone

Metabolites
Quinone; NADPH; NADP

Gene Ontology
Function: binding; ion binding; cation binding; metal ion binding; transition metal ion binding; oxidoreductase activity; zinc ion binding; catalytic activity
Process: oxidation reduction; metabolic process

References
PMID 7813418, PMID 17322287

Protein: Probable quinone oxidoreductase (ZTA1, YBR046C, UniProt P38230); also called NADPH:quinone reductase